# ABCB11 mutation
KEGG variant 8647v1, Homo sapiens
Type: 
Gene: ABCB11  bile salt export pump

Variations:
  mutations; OmimVar: 603201
